Organism: Homo sapiens
Cofactors: Fe2+
EC: 1.14.16.1
Copies in the complex: 2

Reactions catalysed:
L-Phenylalanine + L-erythro-tetrahydrobiopterin + Oxygen => L-Tyrosine + 4a-Hydroxytetrahydrobiopterin

Enzyme or complex: Phenylalanine-4-hydroxylase (PAH, UniProt P00439)